Organism: Homo sapiens

Function:
Mitochondrial membrane ATP synthase (F(1)F(0) ATP synthase or Complex V) produces ATP from ADP in the presence of a proton gradient across the membrane which is generated by electron transport complexes of the respiratory chain. F-type ATPases consist of two structural domains, F(1) - containing the extramembraneous catalytic core, and F(0) - containing the membrane proton channel, linked together by a central stalk and a peripheral stalk. During catalysis, ATP synthesis in the catalytic domain of F(1) is coupled via a rotary mechanism of the central stalk subunits to proton translocation. Part of the complex F(1) domain and of the central stalk which is part of the complex rotary element. Rotation of the central stalk against the surrounding alpha(3)beta(3) subunits leads to hydrolysis of ATP in three separate catalytic sites on the beta subunits

Transport:
Adenosine diphosphate [Mitochondrial Matrix] + Hydrogen Ion [Mitochondrial Outer Membrane] => Adenosine triphosphate [Mitochondrial Matrix] + Hydrogen Ion [Mitochondrial Matrix]

Enzyme or complex: ATP synthase subunit epsilon, mitochondrial (ATP5E, UniProt P56381)